Reaction: L-histidine [side 1] + Na(+) [side 2] + L-homoserine [side 2] = L-histidine [side 2] + Na(+) [side 1] + L-homoserine [side 1]
Mass and charge balanced. Transport between compartments.
Compounds:
- L-histidine (MNXM1107769; chebi:57595), C6H9N3O2, charge 0, SMILES [NH3+][C@@H](CC1=CNC=N1)C(=O)[O-]
- Na(+) (MNXM27; chebi:29101), Na, charge 1, SMILES [Na+]
- L-homoserine (MNXM353; chebi:57476), C4H9NO3, charge 0, SMILES [NH3+][C@@H](CCO)C(=O)[O-]

The same reaction in each source database:
- BiGG: L-Homoserine [cytosol] + Sodium [cytosol] + L-Histidine [extracellular] = L-Histidine [cytosol] + L-Homoserine [extracellular] + Sodium [extracellular]
- VMH: Sodium [extracellular] + L-homoserine [extracellular] + L-histidine [cytosol] => Sodium [cytosol] + L-histidine [extracellular] + L-homoserine [cytosol]

Names: Y+LAT2 Utilized transport

Source identifiers: BiGG r1985, VMH r1985
MetaNetX MNXR105896
